Possible Homo sapiens genes, matched automatically to the figure's text: YWHAQ, AKT3, AKT1, AKT2, PRKACG, PRKAR1A, PRKAB1, PRKAB2, PRKAG1, BPIFB4, NOS3, PRKAA1, PRKAA2, PRKAG2, PRKAG3, PRKG1, PRKAR1B, PRKACB, PRKAR2B, HSP90AB1, EIF2AK3, PRKAR2A, TRAP1, PRKACA, HSP90B1

Caption: PERK preferentially phosphorylates BPIFB4-V229 on serine-75. Phosphorylated BPIFB4 is retained in the cytosol by binding to 14-3-3 and subsequentially binds to HSP90. This complex leads to phosphorylation of eNOS by several potential kinases on serine-1177, a site linked to enhanced eNOS function. AMPK, AMP-activated protein kinase; Akt, also called protein kinase B (PKB); BPIFB4, BPI fold-containing family B, member 4; eNOS, endothelial nitric oxide synthase; HSP90, heat shock protein 90 kDa; NO, nitric oxide; PERK, protein kinase R (PKR)-like endoplasmic reticulum kinase; PKA, protein kinase A; PKG, protein kinase G.
Paper: Enhanced eNOS activation as the Fountain of Youth for Vascular Disease: Is BPIFB4 what Ponce de León was looking for?. Jan R. Kraehling, et al. Circ Res. 2015 Jul 31;117(4):309-310. PMC4676071, F1
Pathway figure: Enhanced eNOS activation as the Fountain of Youth for Vascular Disease: Is BPIFB4 what Ponce de León was looking for?
